alpha-L-fructofuranose (cpd22790) in ModelSEED biochemistry

formula C6H12O6, charge 0, mass 180.0; SMILES OC[C@@H]1O[C@](O)(CO)[C@H](O)[C@H]1O; InChIKey RFSUNEUAIZKAJO-UNTFVMJOSA-N

MetaCyc CPD-10729

Formed in:
- H2O [inside] + ATP [inside] + alpha-L-fructofuranose [outside] => ADP [inside] + Phosphate [inside] + H+ [inside] + alpha-L-fructofuranose [inside] (rxn18375, EC 3.6.3.17)
- alpha-L-fructofuranose [outside] <=> alpha-L-fructofuranose [inside] (rxn29396)
- H+ [outside] + alpha-L-fructofuranose [outside] <=> H+ [inside] + alpha-L-fructofuranose [inside] (rxn29569)